Ligand: Tafa5
Organism: Mus musculus
Protein name: Chemokine-like protein TAFA-5

Receptors in cell-cell communication lists:
- Fpr2 (Formyl peptide receptor 2): listed by ConnectomeDB2025, OmniPath ligrecextra; PMID 29138422
- S1pr2 (Sphingosine 1-phosphate receptor 2): listed by ConnectomeDB2025, OmniPath ligrecextra; inferred from the human pair; PMID 29453251
- Fpr-s1 (Formyl peptide receptor-related sequence 1): listed by OmniPath ligrecextra; PMID 29138422
- Rnf167 (E3 ubiquitin-protein ligase RNF167): listed by ConnectomeDB2025; inferred from the human pair; PMID 36178190